MNXR136305: stearoyl-lipoteichoic acid synthesis (n=24), linked, N-acetylglucosamine substituted

Reaction: 24 UDP + Stearoyllipoteichoic acid (n=24), linked, N-acetyl-D-glucosamine = 24 UDP-N-acetyl-alpha-D-glucosamine + Stearoyllipoteichoic acid (n=24), linked, unsubstituted
Not balanced or not checked.
Compounds:
- UDP (MNXM1102128; chebi:58223), C9H11N2O12P2, charge -3, SMILES O=C1C=CN([C@@H]2O[C@H](COP(=O)([O-])OP(=O)([O-])[O-])[C@@H](O)[C@H]2O)C(=O)N1
- Stearoyllipoteichoic acid (n=24), linked, N-acetyl-D-glucosamine (MNXM9122; seedM:cpd15766)
- UDP-N-acetyl-alpha-D-glucosamine (MNXM1104529; chebi:57705), C17H25N3O17P2, charge -2, SMILES CC(=O)N[C@H]1[C@@H](OP(=O)([O-])OP(=O)([O-])OC[C@H]2O[C@@H](N3C=CC(=O)NC3=O)[C@H](O)[C@@H]2O)O[C@H](CO)[C@@H](O)[C@@H]1O
- Stearoyllipoteichoic acid (n=24), linked, unsubstituted (MNXM5933; seedM:cpd15748)
EC numbers: 2.7.8.-

The same reaction in each source database:
- ModelSEED rxn10309 (stearoyl-lipoteichoic acid synthesis (n=24), linked, N-acetylglucosamine substituted): 24 UDP-N-acetylglucosamine + Stearoyllipoteichoic acid (n=24), linked, unsubstituted = 24 UDP + Stearoyllipoteichoic acid (n=24), linked, N-acetyl-D-glucosamine
